Curated chemical-gene interactions, Comparative Toxicogenomics Database
Organism: Homo sapiens

The compound results in decreased activity of protein:
- TXNRD1, TXNRD2 (PMID 21172426)
- DIO1 (PMID 34662569)

Interactions in context:
- [the compound results in decreased activity of DIO1 protein] which affects the metabolism of Triiodothyronine, Reverse (PMID 25962824)
- [the compound results in decreased activity of DIO2 protein] which affects the metabolism of Thyroxine (PMID 25962824)
- [the compound results in decreased activity of DIO3 protein] which affects the metabolism of Triiodothyronine (PMID 25962824)
- the compound inhibits the reaction [GSTP1 protein results in increased metabolism of 1-chloro-2,4-dinitrobenzene-glutathione conjugate] (PMID 23769903)
- [Dexamethasone co-treated with the compound] inhibits the reaction [IL1B protein results in increased expression of TYMP mRNA] (PMID 15990992)

Compound: Aurothioglucose (MeSH D006051)
